One subsystem of Recon3D, a genome-scale metabolic model of Homo sapiens: 5 reactions and 6 genes.

reaction | equation | compartment | EC | gene rule | PMID
Desmosterol Reductase | Desmosterol; 3beta-cholesta-5,24-dien-3-ol + H+ + NADPH => Chsterol c + NADP+ | endoplasmic reticulum | - | DHCR24 | -
Mevalonate kinase  atp | ATP + R Mevalonate => R 5 Phosphomevalonate + ADP + H+ | cytosol | 2.7.1.36 | MVK | -
Phosphomevalonate kinase | R 5 Phosphomevalonate + ATP => R 5 Diphosphomevalonate + ADP | cytosol | 2.7.4.2 | PMVK | -
Diphosphomevalonate decarboxylase | R 5 Diphosphomevalonate + ATP => ADP + CO2 + Isopentenyl diphosphate + Phosphate | cytosol | 4.1.1.33 | MVD | -
Isopentenyl-diphosphate D-isomerase | Isopentenyl diphosphate <=> Dimethylallyl diphosphate | cytosol | 5.3.3.2 | IDI1 or IDI2 | -

Subsystem: Squalene and cholesterol synthesis